Pathway figure: Mechanism map showing that FBP1 gene silencing activates of the MAPK signaling pathway, thereby promoting cell EMT
Paper: The involvement of FBP1 in prostate cancer cell epithelial mesenchymal transition, invasion and metastasis by regulating the MAPK signaling pathway. Yan-Ping Zhang, et al. Cell Cycle. 2019;18(19):2432-2446. PMC6739050, F9
Candidate Homo sapiens genes, from OCR of the figure and alias matching: FBP1, MAP2K1, MAP2K2, MAPK3, MAPK1, ITK, SLC22A3, CDH1, FZR1

Caption: The mechanism map showing that FBP1 gene silencing activates of the MAPK signaling pathway, thereby promoting cell EMT. FBP1, fructose-bisphosphatase 1; MAPK, mitogen-activated protein kinase; EMT, epithelial-mesenchymal transition.
